Caption: (A) Both LAR and Ptp69D are expressed in R7 axon terminals. Their ectodomains bind to distinct ligands whereas intracellular domains share a common downstream pathway. (B) Around 24hrAPF, R7 axons reach the R7 temporary layer, which becomes M6. When they fail to detect Lar ligands, however, they start to retract. While retracting, the terminals of R7 axons pass by the M3 layer. If they detect Ptp69D ligands, they stabilize at M3, but if unbound by ligands they keep retracting. The next layer is M0 where LAR ligands appear to also be present. Here, lower signaling levels, even without phosphatase activity, can stabilize axons. If axon stabilization fails across M0, M3, and M6, R7 axons retract to the lamina.
Paper: Two receptor tyrosine phosphatases dictate the depth of axonal stabilizing layer in the visual system. Satoko Hakeda-Suzuki, et al. eLife. 2017;6:e31812. PMC5683756, F9
Pathway figure: A model for common and distinct functions of LAR and Ptp69D in R7Axons
